Type: protein
Organism: Homo sapiens

Curated causal relations that act on it:
- CIITA (MHC class II transactivator) increases the expression of [this protein] by transcriptional regulation (indirect).
  Evidence (PMID 11053628; Homo sapiens, JEG-3 cell): Transfection of CIITA in JEG-3 cells also upregulated functional HLA-B and [this protein] expression.
- MYC (Myc proto-oncogene protein) represses the expression of [this protein] by transcriptional regulation (indirect).
  Evidence (PMID 8206526; Homo sapiens, melanoma cell): In melanoma, HLA class I expression is suppressed by overexpression of the c-myc oncogene.

Regulated entity: HLA-C
Identifier: P10321
Protein name: HLA class I histocompatibility antigen, C alpha chain